# C1b-C4a:N1b+*-*+O4a:C2b-C2b
KEGG reaction class RC01455 (atom-type changes at the reaction centre, the different atoms and the matched atoms)

Substrate-product pairs
* N6-(Delta2-Isopentenyl)-adenine / 3-Methyl-2-butenal

Reactions
* N6-(Delta2-Isopentenyl)-adenine + H2O + Acceptor <=> Adenine + 3-Methyl-2-butenal + Reduced acceptor (R05708)

Pathways
* Zeatin biosynthesis (rn00908)

Orthologs
* cytokinin dehydrogenase [EC:1.5.99.12] (K00279)
